dimaprit
Type: synthetic organic

Targets:
- H3 receptor [HRH3] (agonist, full agonist; pKi 6.1; human; PMID 11179434)
- H4 receptor [HRH4] (agonist, full agonist; pKi 4.9-6.5; human; PMID 11179434, 11181941, 11179436, 15947036)